Pathway figure: Metabolic network used for metabolic flux analysis
Paper: Quantitative characterization of metabolism and metabolic shifts during growth of the new human cell line AGE1.HN using time resolved metabolic flux analysis. Jens Niklas, et al. Bioprocess Biosyst Eng. 2011 Jun;34(5):533-545. PMC3092918, F1
Text mining of the figure suggests these Homo sapiens genes: GLCE, GAL, CIT, MAL
Text mining of the figure suggests these Mus musculus genes: Glce, Gal, Acc, Cit, Mal, Ve

Caption: Metabolic network used for metabolic flux analysis. PPP pentose phosphate pathway, TCA tricarboxylic acid; ETC electron transport chain, OP oxidative phosphorylation, Carbo carbohydrates, Glc glucose, Gal galactose, Lac lactate, Pyr pyruvate, G6P glucose 6-phosphate, P5P pentose 5-phosphate, F6P fructose 6-phosphate, GAP glyceraldehyde 3-phosphate, AcC acetyl coenzyme A, Cit citrate, AKG α-ketoglutarate, SuC succinyl coenzyme A, Fum fumarate, Mal malate, OAA oxaloacetate, ATP adenosine triphosphate, ATPOP ATP from oxidative phosphorylation, ATPwOP ATP without oxidative phosphorylation, ATPtot total ATP, ATPexc ATP excess, NADH nicotinamide adenine dinucleotide, FADH2 flavin adenine dinucleotide, standard abbreviations for amino acids. Indices: m mitochondrial, ex extracellular
